Aromatic Compounds Degradation, Phenylacetyl CoA Catabolom in Pseudomonas putida KT2440
Subsystem of iJN1463, a genome-scale metabolic model of Pseudomonas putida KT2440. It holds 13 reactions and 22 genes.

1. Phenylpyruvate decarboxylase, EC 4.1.1.-, 4.1.1.43
   H+ + Phenylpyruvate -> CO2 + Phenylacetaldehyde  (cytosol)

2. Aldehyde dehydrogenase (phenylacetaldehyde, NAD), EC 1.2.1.5, 1.2.1.39
   H2O + NAD+ + Phenylacetaldehyde -> 2 H+ + NADH + Phenylacetic acid  (cytosol)
   Genes: aldB-II [PP_2680] or (peaE [PP_3463] and PP_3464 and PP_3465)

3. Phenylacetate-CoA ligase, EC 6.2.1.30
   ATP + CoA + Phenylacetic acid -> AMP + Phenylacetyl-CoA + Diphosphate  (cytosol)
   Genes: paaK [PP_3279]

4. Ring 1,2-phenylacetyl-CoA epoxidase (NADPH)
   H+ + NADPH + O2 + Phenylacetyl-CoA -> H2O + NADP+ + Ring 1,2-epoxyphenylacetyl-CoA  (cytosol)
   Genes: paaE [PP_3274] and paaD [PP_3275] and paaC [PP_3276] and paaB [PP_3277] and paaA [PP_3278]

5. Ring 1,2-epoxyphenylacetyl-CoA isomerase (oxepin-CoA forming)
   Ring 1,2-epoxyphenylacetyl-CoA <-> 2-oxepin-2(3H)-ylideneacetyl-CoA  (cytosol)
   Genes: paaG [PP_3283]

6. Oxepin-CoA hydrolase/ 3-oxo-5,6-dehydrosuberyl-CoA semialdehyde dehydrogenase (NADP+)
   2-oxepin-2(3H)-ylideneacetyl-CoA + 2 H2O + NADP+ -> 3-oxo-5,6-dehydrosuberyl-CoA + 2 H+ + NADPH  (cytosol)
   Genes: paaZ [PP_3270]

7. 3-oxo-5,6-dehydrosuberyl-CoA thiolase, EC 2.3.1.223
   3-oxo-5,6-dehydrosuberyl-CoA + CoA -> 2,3-dehydroadipyl-CoA + Acetyl-CoA  (cytosol)
   Genes: paaG [PP_3283] and paaJ [PP_3280]

8. 2,3-dehydroadipyl-CoA hydratase, EC 4.2.1.17
   2,3-dehydroadipyl-CoA + H2O <-> (3S)-3-Hydroxyadipyl-CoA  (cytosol)
   Genes: paaF [PP_3284]

9. 3-hydroxyadipyl-CoA dehydrogenase (NAD+), EC 1.1.1.35, 1.1.1.157
   (3S)-3-Hydroxyadipyl-CoA + NAD+ <-> H+ + NADH + 3-Oxoadipyl-CoA  (cytosol)
   Genes: paaH [PP_3282]

10. Cytochrome c reductase  pqq dependent
   2 Ferricytochrome c [cytosol] + Reduced pyrroloquinoline-quinone [periplasm] -> 2 Ferrocytochrome c [cytosol] + Pyrroloquinoline-quinone [periplasm]
   Genes: PP_2675

11. Glycol dehydrogenase  forward rxn  ethanol   acetaldehyde
   Glycol + Pyrroloquinoline-quinone -> Glycolaldehyde + Reduced pyrroloquinoline-quinone  (periplasm)
   Genes: qedH-I [PP_2674] or qedH-II [PP_2679]

12. Phenethylamine pqq  oxidoreductase  deaminating
   H2O + Phenethylamine + Pyrroloquinoline-quinone -> Ammonium + Phenylacetaldehyde + Reduced pyrroloquinoline-quinone  (periplasm)
   Genes: PP_3462 and peaB [PP_3461] and peaC [PP_3460] and peaD [PP_3459]

13. PhenylethylalcoholPQQ oxidoreductase
   Phenylethyl alcohol + Pyrroloquinoline-quinone -> Phenylacetaldehyde + Reduced pyrroloquinoline-quinone  (periplasm)
   Genes: qedH-I [PP_2674] or qedH-II [PP_2679]

Genes: PP_2675, paaF, qedH-I, qedH-II, paaH, paaZ, paaG, paaJ, paaE, paaD, paaC, paaB, paaA, paaK, PP_3462, peaB, peaC, peaD, aldB-II, peaE, PP_3464, PP_3465